Pathway: glycine biosynthesis
Organism: Acholeplasma laidlawii (strain PG-8A)

Class: Amino-acid biosynthesis

Sub-pathway: glycine from L-serine
Step 1 of 1: Serine hydroxymethyltransferase, gene glyA (ACL_0047), UniProt A9NEA9, EC 2.1.2.1
  (6R)-5,10-methylene-5,6,7,8-tetrahydrofolate + glycine + H2O = (6S)-5,6,7,8-tetrahydrofolate + L-serine [RHEA:15481]
  Cofactors: pyridoxal 5'-phosphate
  Location: Cytoplasm
  Evidence for the pathway: by sequence model
